Candidate Homo sapiens genes, from OCR of the figure and alias matching: TGFB1, MAPK8, MAPK9, MAPK10, SNAI1, TWIST1, EPHB2, MAPK1, MAPK3, CDH1, FZR1, ITK, SLC22A3

Caption: The schematic diagram shows how PNS regulates the MAKP and Snail/TWIST1 signaling pathway to inhibit the occurrence of TGF-β1-induced EMT.
Paper: Panax Notoginseng Saponins Regulate Transforming Growth Factor-β1 through MAPK and Snail/TWIST1 Signaling Pathway to Inhibit Epithelial-Mesenchymal Transition of Pulmonary Fibrosis in A549 Cells. VietDung Nguyen, et al. Evid Based Complement Alternat Med. 2022;2022:3744618. PMC9296299, F7
Pathway figure: Panax Notoginseng Saponins Regulate Transforming Growth FactorB1 through MAPK and Snail/TWIST1 Signaling Pathway to Inhibit Epithelial-Mesenchymal Transition of Pulmonary Fibrosis in A549 Cells
